Panel a: Schematic representation of the wound healing activity in airway epithelium by LPS-mediated activation of EGFR to simulate an infection condition
Bronchial epithelium repair by Esculentin-1a-derived antimicrobial peptides: involvement of metalloproteinase-9 and interleukin-8, and evaluation of peptides’ immunogenicity. Floriana Cappiello, et al. Sci Rep. 2019;9:18988. PMC6908641, F8

Panel a: Schematic representation of the wound healing activity in airway epithelium by LPS-mediated activation of EGFR to simulate an infection condition. Activation of EGFR leads to IL-8 and MMP-9 production (likely through MAPK signaling pathway) which are involved in the wound healing process. MMP-9 would also contribute to cleave EGFR-proligands, thus leading to transactivation of EGFR. Panel b: The same representation showing the plausible mechanism of enhanced wound healing process after Esc peptides treatment. By disrupting LPS aggregates into smaller size particles, Esc peptides would allow LPS monomers to activate EGFR, via LPS-TLR4-mediated pathway. In addition, peptides treatment provokes an increased expression of IL-8 and MMP-9.

Text mining of the figure suggests these Homo sapiens genes: EGFR, TLR4, CXCL8, MMP9
